# (2S)-3-(4-hydroxyphenyl)-2-isocyanopropanoate,2-oxoglutarate:oxygen oxidoreductase
KEGG reaction R12081

Equation
(2S)-3-(4-Hydroxyphenyl)-2-isocyanopropanoate + 2-Oxoglutarate + Oxygen <=> (2E)-3-(4-Hydroxyphenyl)-2-isocyanoprop-2-enoate + Succinate + CO2 + H2O

Compounds
- H2O (C00001, H2O)
- Oxygen (C00007, O2)
- CO2 (C00011, CO2)
- 2-Oxoglutarate (C00026, C5H6O5)
- Succinate (C00042, C4H6O4)
- (2S)-3-(4-Hydroxyphenyl)-2-isocyanopropanoate (C21889, C10H9NO3)
- (2E)-3-(4-Hydroxyphenyl)-2-isocyanoprop-2-enoate (C21891, C10H7NO3)

Pathways
- Biosynthesis of various other secondary metabolites (map00997)

Enzymes
- L-tyrosine isonitrile desaturase (EC 1.14.20.9)

Orthologs
- L-tyrosine isonitrile desaturase/decarboxylase (pvcB, K22874)

Cross-references
- RHEA: 56691
